Organism: Homo sapiens
Category: Metabolite Pathway / Disease

Description
Galactokinase deficiency also called Galactosemia type II, is a rare inborn error of metabolism (IEM) and an autosomal recessive disorder of galactokinase caused by a mutation in the GALK1 gene on chromosome 17q24. Galactokinase uses 1 ATP to catalyse the phosphorylation of α-D-galactose to galactose 1-phosphate and catalyses β-D-galactose to glucose 1-phosphate. Symptoms include cataract formation in children who are exposed to lactose in their diets. Cataract formation is the result of osmotic phenomena caused by the accumulation of galactitol in the lens. Treatment includes immediately removing lactose from patient’s diet, however symptoms such as delayed speech, cognitive learning and motor skills can still be present.

Reactions
1. Adenosine triphosphate + D-Galactose => Galactose 1-phosphate + Adenosine diphosphate; enzyme: Galactokinase (GALK1); EC 2.7.1.6; in Cytoplasm
2. α-D-Glucose + Adenosine triphosphate => Glucose 6-phosphate + Adenosine diphosphate; enzyme: Glucokinase (GCK); EC 2.7.1.2; in Cytoplasm
3. Galactose 1-phosphate + Uridine diphosphate glucose <=> Glucose 1-phosphate + Uridine diphosphategalactose; enzyme: UDP-glucose 4-epimerase (GALE); in Cytoplasm
4. Glucose 1-phosphate + Uridine diphosphategalactose <=> Galactose 1-phosphate + Uridine diphosphate glucose; enzyme: Galactose-1-phosphate uridylyltransferase (GALT); EC 2.7.7.12; in Cytoplasm
5. Water + 2 NAD + Uridine diphosphate glucose => Uridine diphosphate glucuronic acid + 2 NADH; enzyme: UDP-glucose 6-dehydrogenase (UGDH); EC 1.1.1.22; in Cytoplasm
6. Uridine diphosphate glucuronic acid => Carbon dioxide + UDP-D-Xylose; enzyme: UDP-glucuronic acid decarboxylase 1 (UXS1); EC 4.1.1.35; in Golgi apparatus
7. Uridine triphosphate + Glucose 1-phosphate => Uridine diphosphate glucose + Pyrophosphate; enzyme: UTP--glucose-1-phosphate uridylyltransferase (UGP2); EC 2.7.7.9; in Cytoplasm
8. Glucose 1-phosphate <=> Glucose 6-phosphate; enzyme: Phosphoglucomutase-1 (PGM1); EC 5.4.2.2; in Cytoplasm

Linked pathways
Galactose Metabolism (SMP0000043) via D-Galactose; Glycolysis (SMP0000040) via α-D-Glucose; Gluconeogenesis (SMP0000128) via α-D-Glucose

Proteins
UDP-glucose 4-epimerase (GALE, Q14376); UDP-glucose 6-dehydrogenase (UGDH, O60701); UTP--glucose-1-phosphate uridylyltransferase (UGP2, Q16851); Galactose-1-phosphate uridylyltransferase (GALT, P07902); Galactokinase (GALK1, P51570); Phosphoglucomutase-1 (PGM1, P36871); Glucokinase (GCK, P35557); UDP-glucuronic acid decarboxylase 1 (UXS1, Q8NBZ7)

Metabolites
Adenosine diphosphate; Adenosine triphosphate; Carbon dioxide; D-Galactose; Galactose 1-phosphate; Glucose 1-phosphate; Glucose 6-phosphate; NAD; NADH; Pyrophosphate; UDP-D-Xylose; Uridine diphosphate glucose; Uridine diphosphate glucuronic acid; Uridine diphosphategalactose; Uridine triphosphate; Water; α-D-Glucose

References
PMID 4700553, PMID 5109408, PMID 10915771, PMID 1354840, PMID 1871135, PMID 1511800, PMID 1530890, PMID 14702039, PMID 16710414

Pathway: Galactosemia II (GALK) (SMP0000495, PW000471)